# F9
Type: protein
Organism: Homo sapiens
Identifier: P00740
Protein name: Coagulation factor IX

Targets:
F9 is a component of Factor VIIIa-IXa (complex). PMID 25769543
F9 up-regulates the activity of F7 by cleavage at Arg212. PMID 12524220